Organism: Shewanella sp. (strain ANA-3)

Sub-pathway: D-glycero-alpha-D-manno-heptose 7-phosphate and D-glycero-beta-D-manno-heptose 7-phosphate from sedoheptulose 7-phosphate
Step 1 of 1: Phosphoheptose isomerase, gene gmhA (Shewana3_3882), UniProt A0L231, EC 5.3.1.28
  2 D-sedoheptulose 7-phosphate = D-glycero-alpha-D-manno-heptose 7-phosphate + D-glycero-beta-D-manno-heptose 7-phosphate [RHEA:27489]
  Cofactors: Zn(2+)
  Location: Cytoplasm
  Function: Catalyzes the isomerization of sedoheptulose 7-phosphate in D-glycero-D-manno-heptose 7-phosphate.
  Evidence for the pathway: by sequence model

Pathway: D-glycero-D-manno-heptose 7-phosphate biosynthesis (carbohydrate biosynthesis) in Shewanella sp. (strain ANA-3).
